MNXR185846: reaction in the MetaNetX namespace

Reaction: alpha-D-ribofuranose 5-phosphate (MNXM1363910) + D-sedoheptulose 7-phosphate (MNXM733314) = octulose 8-phosphate (MNXM147461) + D-erythrose 4-phosphate (MNXM258)
Mass and charge balanced.
Compounds:
- alpha-D-ribofuranose 5-phosphate (MNXM1363910; chebi:18189), C5H11O8P, charge 0, SMILES O=P(O)(O)OC[C@H]1O[C@H](O)[C@H](O)[C@@H]1O
- D-sedoheptulose 7-phosphate (MNXM733314; chebi:57483), C7H13O10P, charge -2, SMILES O=C(CO)[C@@H](O)[C@H](O)[C@H](O)[C@H](O)COP(=O)([O-])[O-]
- octulose 8-phosphate (MNXM147461; chebi:134365), C8H17O11P, charge 0, SMILES O=C(CO)[C@@H](O)[C@H](O)[C@H](O)[C@H](O)[C@H](O)COP(=O)(O)O
- D-erythrose 4-phosphate (MNXM258; chebi:16897), C4H7O7P, charge -2, SMILES O=C[C@H](O)[C@H](O)COP(=O)([O-])[O-]

The same reaction in each source database:
- ModelSEED rxn44642: ribose-5-phosphate + Sedoheptulose7-phosphate = D-Erythrose4-phosphate + D-glycero-D-altro-octulose 8-phosphate
